MNXR119500: reaction in the MetaNetX namespace

Reaction: 2,2-dihydroxyspheroidene = spheroiden-2-one + H2O
Mass and charge balanced.
Compounds:
- 2,2-dihydroxyspheroidene (MNXM147702; chebi:91223), C41H60O3, charge 0, SMILES COC(C)(C)C(O)(O)/C=C/C(C)=C/C=C/C(C)=C/C=C/C(C)=C/C=C/C=C(C)/C=C/C=C(\C)CC/C=C(\C)CCC=C(C)C
- spheroiden-2-one (MNXM6437; chebi:62480), C41H58O2, charge 0, SMILES COC(C)(C)C(=O)/C=C/C(C)=C/C=C/C(C)=C/C=C/C(C)=C/C=C/C=C(C)/C=C/C=C(\C)CC/C=C(\C)CCC=C(C)C
- H2O (WATER; mnx:WATER), H2O, charge 0, SMILES [H]O[H]

The same reaction in each source database:
- MetaCyc RXN-15625: 2,2-dihydroxyspheroidene => spheroiden-2-one + H2O
- Rhea 49336: 2,2-dihydroxyspheroidene = spheroiden-2-one + H2O
- ModelSEED rxn43834: 2,2-dihydroxyspheroidene = H2O + Spheroidenone
